An enzyme

[Reaction]
- L-proline betaine + a [Co(I) quaternary-amine-specific corrinoid protein] = a [methyl-Co(III) quaternary-amine-specific corrinoid protein] + N-methyl-L-proline

[Reactions in KEGG]
- Stachydrine + Co(I) corrinoid protein <=> Methyl-Co(III) corrinoid protein + N-Methyl-L-proline (R13185)

[Substrates]
- L-proline betaine; [Co(I) quaternary-amine-specific corrinoid protein]

[Products]
- [methyl-Co(III) quaternary-amine-specific corrinoid protein]; N-methyl-L-proline

The enzyme described above: proline betaine---corrinoid protein Co-methyltransferase
EC 2.1.1.388
Class: Transferases > Transferring one-carbon groups > Methyltransferases
Systematic name: L-proline betaine:[Co(I) quaternary-amine-specific corrinoid protein] Co-methyltransferase
Also called: mtpB (gene name)

[Comment]
- The enzyme, characterized from the bacterium Eubacterium limosum, is a component of a system that transfers a methyl group from L-proline betaine to tetrahydrofolate, as part of an L-proline betaine degradation pathway. The resulting 5-methyltetrahydrofolate is processed to acetyl-CoA via the Wood---Ljungdahl pathway.

[Orthologs]
- proline betaine --- corrinoid protein Co-methyltransferase (mtpB, K26847)

[History]
- EC 2.1.1.388 created 2023

[References]
- Picking JW et al. MtpB, a member of the MttB superfamily from the human intestinal acetogen Eubacterium limosum, catalyzes proline betaine demethylation. J Biol Chem 294:13697-13707 (2019) PMID:31341018
